superpathway of linamarin and lotaustralin biosynthesis

Organisms with evidence: Manihot esculenta, Lotus japonicus
Source: MetaCyc
The source copy stores no step order; order and directions below are inferred from shared metabolites.

Reaction steps:
1. L-valine + oxygen + a reduced [NADPH-hemoprotein reductase] => N-hydroxy-L-valine + an oxidized [NADPH-hemoprotein reductase] + H2O + H+ (EC 1.14.13.118; RXN-5063)
   enzyme: valine N-monooxygenase, gene not recorded; inhibited by tetcyclacis, dibenziodolium
   enzyme: isoleucine N-monooxygenase [Manihot esculenta], encoded by CYP79D2, CYP79D1
   enzyme: isoleucine N-monooxygenase [Lotus japonicus], encoded by CYP79D3, CYP79D4
2. N-hydroxy-L-valine + oxygen + a reduced [NADPH-hemoprotein reductase] => N,N-dihydroxy-L-valine + an oxidized [NADPH-hemoprotein reductase] + H2O (EC 1.14.13.118; RXN-5064)
   enzyme: N-hydroxy-L-valine N-monooxygenase [Manihot esculenta], encoded by CYP79D2, CYP79D1
   enzyme: N-hydroxy-L-valine N-monooxygenase [Lotus japonicus], encoded by CYP79D3, CYP79D4
3. N,N-dihydroxy-L-valine + H+ => (E)-2-methylpropanal-oxime + CO2 + H2O (RXN-5065)
   enzyme: N,N-dihydroxy-L-valine carboxy-lyase [Manihot esculenta], encoded by CYP79D2, CYP79D1
   enzyme: N,N-dihydroxy-L-valine carboxy-lyase [Lotus japonicus], encoded by CYP79D3, CYP79D4
4. (E)-2-methylpropanal-oxime => (Z)-2-methylpropanal-oxime (RXN-5066)
   enzyme: (E)-2-methylbutanal oxime monooxygenase [Manihot esculenta], encoded by CYP71E7 (Q6XQ14)
5. (Z)-2-methylpropanal-oxime => 2-methylpropanenitrile + H2O (EC 1.14.13.-; RXN-5081)
   enzyme: (E)-2-methylbutanal oxime monooxygenase [Manihot esculenta], encoded by CYP71E7 (Q6XQ14)
6. 2-methylpropanenitrile + oxygen + a reduced [NADPH-hemoprotein reductase] => 2-hydroxy-2-methylpropanenitrile + an oxidized [NADPH-hemoprotein reductase] + H2O (EC 1.14.13.-; RXN-5082)
   enzyme: 2-methylpropionitrile hydroxylase [Manihot esculenta], encoded by CYP71E7 (Q6XQ14); inhibited by D-erythrulose 4-phosphate (competitive)
7. UDP-α-D-glucose + 2-hydroxy-2-methylpropanenitrile => H+ + linamarin + UDP (EC 2.4.1.63; LINAMARIN-SYNTHASE-RXN)
   enzyme: UDP-glucose:acetone cyanohydrin β-glucosyltransferase, gene not recorded; inhibited by Mn2+
8. L-isoleucine + a reduced [NADPH-hemoprotein reductase] + oxygen => N-hydroxy-L-isoleucine + an oxidized [NADPH-hemoprotein reductase] + H2O + H+ (EC 1.14.13.117; RXN-9636)
   enzyme: isoleucine N-monooxygenase, gene not recorded (protein valine N-monooxygenase)
   enzyme: isoleucine N-monooxygenase [Lotus japonicus], encoded by CYP79D3, CYP79D4
   enzyme: isoleucine N-monooxygenase [Manihot esculenta], encoded by CYP79D2, CYP79D1
9. N-hydroxy-L-isoleucine + a reduced [NADPH-hemoprotein reductase] + oxygen => N,N-dihydroxy-L-isoleucine + an oxidized [NADPH-hemoprotein reductase] + H2O (EC 1.14.13.117; RXN-9638)
   enzyme: N-hydroxy-L-isoleucine N-monooxygenase [Lotus japonicus], encoded by CYP79D3, CYP79D4
   enzyme: N-hydroxy-L-isoleucine N-monooxygenase [Manihot esculenta], encoded by CYP79D2, CYP79D1
10. H+ + N,N-dihydroxy-L-isoleucine => (1E,2S)-2-methylbutanal oxime + CO2 + H2O (RXN-9639)
   enzyme: N,N-dihydroxy-L-isoleucine carboxy-lyase [Lotus japonicus], encoded by CYP79D3, CYP79D4
   enzyme: N,N-dihydroxy-L-isoleucine carboxy-lyase [Manihot esculenta], encoded by CYP79D2, CYP79D1
11. (1E,2S)-2-methylbutanal oxime => (1Z,2S)-2-methylbutanal oxime (RXN-9640)
   enzyme: (E)-2-methylbutanal oxime monooxygenase [Manihot esculenta], encoded by CYP71E7 (Q6XQ14)
12. (1Z,2S)-2-methylbutanal oxime => (2S)-methylbutanenitrile + H2O (EC 1.14.13.-; RXN-9641)
   enzyme: (Z)-2-methylbutanal-oxime dehydratase [Manihot esculenta], encoded by CYP71E7 (Q6XQ14); inhibited by octan-1-amine (competitive)
13. (2S)-methylbutanenitrile + a reduced [NADPH-hemoprotein reductase] + oxygen => 2-hydroxy-2-methylbutanenitrile + H2O + an oxidized [NADPH-hemoprotein reductase] (EC 1.14.13.-; RXN-9642)
   enzyme: (E)-2-methylbutanal oxime monooxygenase [Manihot esculenta], encoded by CYP71E7 (Q6XQ14)
14. UDP-α-D-glucose + 2-hydroxy-2-methylbutanenitrile => lotaustralin + UDP + H+ (EC 2.4.1.63; RXN-9643)
   enzyme: UDP-glucose:2-hydroxy-2-methylbutyronitrile β-glucosyltransferase, gene not recorded (protein UDP-glucose:acetone cyanohydrin β-glucosyltransferase)

Genes (5): CYP79D2, CYP79D3, CYP79D4, CYP79D1, CYP71E7

Identifier: PWY-5991
Sub-pathways: lotaustralin biosynthesis; linamarin biosynthesis
Expected taxonomic range: Linaceae; Euphorbiaceae; Asteraceae; Fabaceae; Papaveraceae
Expected taxonomic range: Papaveraceae; Linaceae; Fabaceae; Euphorbiaceae; Asteraceae
